FGFR4 (fibroblast growth factor receptor 4)
Homo sapiens, PhosphoSitePlus kinase-substrate dataset

Notation: residue and position, then seven residues on each side, with modifiable residues in lower case

Substrates (3):
- FGFR4 (fibroblast growth factor receptor 4): Y754 LLAVSEEyLDLRLTF (in vitro)
- GLO1 (glyoxalase I): Y136 GIAVPDVysACkRFE in Glyoxalase (in vivo)
- STK4 (serine/threonine kinase 4): Y433 kIPQDGDyEFLksWt in Mst1_SARAH (in vivo and in vitro)
